Pathway: protein ubiquitination
Organism: Trypanosoma brucei brucei (strain 927/4 GUTat10.1)

Class: Protein modification

Member: Ubiquitin-conjugating enzyme E2 PEX4, gene PEX4, UniProt Q57YD9, EC 2.3.2.23
  S-ubiquitinyl-[E1 ubiquitin-activating enzyme]-L-cysteine + [E2 ubiquitin-conjugating enzyme]-L-cysteine = [E1 ubiquitin-activating enzyme]-L-cysteine + S-ubiquitinyl-[E2 ubiquitin-conjugating enzyme]-L-cysteine.
  Location: Glycosome membrane; Peripheral membrane protein; Cytoplasmic side
  Evidence for the pathway: by similarity
